# FT, protein FLOWERING LOCUS T (Arabidopsis thaliana)

Lipid-related gene in the LIPID MAPS Proteome Database (LMP011099). Gene ID 842859. UniProt Q9SXZ2.

Synonyms: F5I14.3; F5I14_3; FLOWERING LOCUS T; FT
Alternate names: protein FLOWERING LOCUS T
Summary: FT, together with LFY, promotes flowering and is antagonistic with its homologous gene, TERMINAL FLOWER1 (TFL1). FT is expressed in leaves and is induced by long day treatment. Either the FT mRNA or protein is translocated to the shoot apex where it induces its own expression. Recent data suggests that FT protein acts as a long-range signal. FT is a target of CO and acts upstream of SOC1.
Function: Probable component of the mobile flower-promoting signal (floral stimulus or florigen). Promotes the transition from vegetative growth to flowering. Required for 'SEPALLATA3' (SEP3) and 'FRUITFULL' (FUL) accumulation in mature rosette leaves. Seems to acts in parallel with 'LEAFY' to induce flowering by regulating 'APETALA1'. May play a role in both the autonomous and the long- day flowering pathways. {ECO:0000269 PubMed:16099979, ECO:0000269 PubMed:16099980, ECO:0000269 PubMed:16155177}.
Induction: By light. Expression is delayed and reduced under SD conditions. Repressed by FLC. Up-Regulated by VOZ1 and/or VOZ2. {ECO:0000269 PubMed:16099980, ECO:0000269 PubMed:22904146}.
Similarity: Belongs to the phosphatidylethanolamine-binding protein family. {ECO:0000305}.
Subcellular Location: Cytoplasm {ECO:0000269 PubMed:16099979}. Nucleus {ECO:0000269 PubMed:16099979}.
Subunit: Interacts with FD/BZIP14. {ECO:0000269 PubMed:16099979, ECO:0000269 PubMed:16099980}.
Tissue Specificity: Mostly localized in leaves vasculature. Transcripts can move in the phloem from leaves to shoot apex at a velocity between 1.2 and 3.5 mm/h. {ECO:0000269 PubMed:15618421, ECO:0000269 PubMed:16099949}.
KEGG pathways: Circadian rhythm - plant
GO function: phosphatidylethanolamine binding (ISS)
GO process: cell differentiation (IEA); flower development (IEA); photoperiodism, flowering (IEP); positive regulation of flower development (IMP); regulation of flower development (IGI); regulation of stomatal movement (IMP)
GO component: cytoplasm (IDA); nucleus (IDA)
Domains: Phosphatidylethanolamine-binding protein PEBP; Phosphatidylethanolamine-binding, conserved site